L-threonine biosynthesis in Synechocystis sp. (strain ATCC 27184 / PCC 6803 / Kazusa)

Class: Amino-acid biosynthesis

Sub-pathway: L-threonine from L-aspartate
Step 2 of 5: Aspartate-semialdehyde dehydrogenase, gene asd (slr0549), UniProt Q55512, EC 1.2.1.11
  L-aspartate 4-semialdehyde + phosphate + NADP(+) = 4-phospho-L-aspartate + NADPH + H(+) [RHEA:24284]
Step 3 of 5: Homoserine dehydrogenase, gene hom (sll0455), UniProt P52986, EC 1.1.1.3
  L-aspartate 4-semialdehyde + NADPH + H(+) => L-homoserine + NADP(+) [RHEA:15761]
  L-aspartate 4-semialdehyde + NADH + H(+) => L-homoserine + NAD(+) [RHEA:15757]
  Cofactors: a metal cation
  Function: Catalyzes the conversion of L-aspartate-beta-semialdehyde (L-Asa) to L-homoserine (L-Hse), the third step in the biosynthesis of threonine and methionine from aspartate.
  Evidence for the pathway: by similarity
Step 4 of 5: Homoserine kinase, gene thrB (sll1760), UniProt P73646, EC 2.7.1.39
  L-homoserine + ATP = O-phospho-L-homoserine + ADP + H(+) [RHEA:13985]
  Location: Cytoplasm
  Evidence for the pathway: by sequence model
Step 5 of 5: Threonine synthase, gene thrC (sll1172), UniProt P74193, EC 4.2.3.1
  O-phospho-L-homoserine + H2O = L-threonine + phosphate [RHEA:10840]
  Cofactors: pyridoxal 5'-phosphate
